xylan degradation locus of Bacteroides eggerthii 1_2_48FAA (PUL0669)

Experimentally studied polysaccharide utilization locus (dbCAN-PUL).
Substrate: xylan
Direction: degradation
Organism: Bacteroides eggerthii 1_2_48FAA
Genome: NZ_GL622542.1, 196589-248685
Loci: HMPREF1016_RS10680-HMPREF1016_RS10800 (HMPREF1016_02151-HMPREF1016_02174)
Evidence: clone, high performance anion exchange chromatography, enzymatic product analysis
PMID: 34480044
CAZyme families: CE1,CE15|GH8,CE20|CE20,CE6,GH10,GH115,GH31_4,GH35,GH43_1,GH43_10|CBM91,GH43_12|CBM91,GH5_21,GH67,GH95,GH97
Paper: Characterization of a novel multidomain CE15-GH8 enzyme encoded by a polysaccharide utilization locus in the human gut bacterium Bacteroides eggerthii. 34480044, Sci Rep. 2021 Sep 3;11(1):17662. doi: 10.1038/s41598-021-96659-z.

Bacteroidetes are efficient degraders of complex carbohydrates, much thanks to their use of polysaccharide utilization loci (PULs). An integral part of PULs are highly specialized carbohydrate-active enzymes, sometimes composed of multiple linked domains with discrete functions-multicatalytic enzymes. We present the biochemical characterization of a multicatalytic enzyme from a large PUL encoded by the gut bacterium Bacteroides eggerthii. The enzyme, BeCE15A-Rex8A, has a rare and novel architecture, with an N-terminal carbohydrate esterase family 15 (CE15) domain and a C-terminal glycoside hydrolase family 8 (GH8) domain. The CE15 domain was identified as a glucuronoyl esterase (GE), though with relatively poor activity on GE model substrates, attributed to key amino acid substitutions in the active site compared to previously studied GEs. The GH8 domain was shown to be a reducing-end xylose-releasing exo-oligoxylanase (Rex), based on having activity on xylooligosaccharides but not on longer xylan chains. The full-length BeCE15A-Rex8A enzyme and the Rex domain were capable of boosting the activity of a commercially available GH11 xylanase on corn cob biomass. Our research adds to the understanding of multicatalytic enzyme architectures and showcases the potential of discovering novel and atypical carbohydrate-active enzymes from mining PULs.

Genes in order:

HMPREF1016_RS10680, 1-1710 (+): CAZyme, GH35
HMPREF1016_RS10685, 1754-3385 (+): CAZyme, CE20 + CE20
HMPREF1016_RS10690, 3431-4927 (+): transporter, TC 2.A.2.3.4
HMPREF1016_RS10695, 5017-5988 (+): CAZyme, GH43_1
HMPREF1016_RS10700, 6122-8077 (+): CAZyme, GH67
HMPREF1016_RS10705, 8358-12455 (+): transcription factor, HTH_AraC,HTH_AraC,DBD-SUPERFAMILY + 0036286,DBD-SUPERFAMILY + 0035607
HMPREF1016_RS10710, 12531-15113 (-): CAZyme, GH115
HMPREF1016_RS10715, 15205-17355 (-): CAZyme, GH95
HMPREF1016_RS20970, 17345-18457 (-): CAZyme, CE6
HMPREF1016_RS19820, 18482-20923 (-): CAZyme, CE15 + GH8
HMPREF1016_RS10725, 20987-22933 (-): CAZyme, GH97
HMPREF1016_RS10730, 23177-26284 (+): transcription factor, HTH_AraC,DBD-SUPERFAMILY + 0036286,DBD-SUPERFAMILY + 0035607
HMPREF1016_RS10735, 26546-28999 (+): CAZyme, GH31_4
HMPREF1016_RS10740, 29063-31504 (-): CAZyme, GH43_10 + CBM91
HMPREF1016_RS10745, 31548-32696 (-): CAZyme, CE1
HMPREF1016_RS10750, 33008-33646 (-): transcription factor, DBD-SUPERFAMILY + 0041905
HMPREF1016_RS10755, 33661-34029 (-): hypothetical protein
HMPREF1016_RS10760, 34340-34867 (+): BT4734/BF3469 family protein
HMPREF1016_RS10765, 34908-36896 (-): CAZyme, GH5_21
HMPREF1016_RS10770, 37001-39160 (-): CAZyme, GH10
HMPREF1016_RS10775, 39172-40218 (-): DUF5627 domain-containing protein
HMPREF1016_RS10780, 40248-42056 (-): RagB/SusD family nutrient uptake outer membrane protein
HMPREF1016_RS10785, 42073-44937 (-): SusC/RagA family TonB-linked outer membrane protein
HMPREF1016_RS10790, 44982-46925 (-): RagB/SusD family nutrient uptake outer membrane protein
HMPREF1016_RS10795, 46937-50092 (-): transporter, TC 1.B.14.6.1
HMPREF1016_RS10800, 50364-52097 (-): CAZyme, GH43_12 + CBM91